Molecular mechanisms of tricyclic antidepressants (TCAs), selective serotonin reuptake inhibitors (SSRIs), serotonin/norepinephrine reuptake inhibitors (SNRIs) and ketamine
Major depressive disorder: hypothesis, mechanism, prevention and treatment. Lulu Cui, et al. Signal Transduct Target Ther. 2024;9(NA). PMC10853571, F6

The molecular mechanisms of tricyclic antidepressants (TCAs), selective serotonin reuptake inhibitors (SSRIs), serotonin/norepinephrine reuptake inhibitors (SNRIs) and ketamine. TCAs can inhibit the protein kinase C (PKC) pathway by blocking the H1 receptors (H1Rs),351,352 TCAs decreases the reuptake of dopamine (DA) by inhibiting dopamine transporters (DATs) in the presynaptic membrane, and increases the DA concentration in the synaptic gap, increase the effect of DA on dopamine receptors (DARs) of postsynaptic membrane.343 The activated DARs increase Ca2+ dependent CaMKII and CaMK4, as well as, the secretion of CREB.498,499 In another way, the stimulated DARs by DA can also activate the cAMP-PKA pathway, which in turn activates the levels of CREB and BDNF by stimulating MAPK/ERK1/2 pathway.500 TCAs, SSRIs, and SNRIs can all inhibit the reuptake of 5-HT by SERTs, specially SSRIs have the selective inhibition on SERTs, which increase the concentration of 5-HT in the synaptic gap and play antidepressive roles by effecting on 5-HTRs in postsynaptic membrane,343,344 which also activate the cAMP-PKA pathway.49,501 Moreover, TCAs and SNRIs can also inhibit the reuptake of NE by NETs, which also increase the concentration of NE in the synaptic gap, and in turn activate the effect of NE on adrenoceptors (ADRs) and activate the cAMP-PKA pathway in postsynaptic membrane.502 Besides of the AC/cAMP/PKA pathway, the effect of NE on ADRs can also activate protein kinase B (Akt) phosphorylation and mammalian target of rapamycin complex 1 (mTORC1) by stimulating TrkB, in order to promote the secretion of postsynaptic density 95 (PSD95) and glutamate receptor 1 (GluR1).502 Ketamine works as the antagonist of NMDAR on GABAergic interneurons, it suppresses the excitation of subsets of GABAergic interneurons, which reduces the gamma aminobutyric acid (GABA) effects on gamma aminobutyric acid type B receptor (GABABR), and relieves the inhibition of GABAergic interneurons on the release of glutamate, the latter further stimulates AMPAR on postsynaptic membrane and increases the level of BDNF, even the release of BDNF stimulates the above TrkB/AKT/mTORC1 pathway.503,504 Adobe Illustrator was used to generate this figure

Automatic matches of the figure's words to Homo sapiens gene names (unchecked): BDNF, CAMK4, MTOR
